Galactokinase (galK, b0757, UniProt P0A6T3); also called Galactose kinase

Organism: Escherichia coli K-12 MG1655
EC: 2.7.1.6
Location: Cytoplasm (Potential)
General function: Involved in galactokinase activity
Specific function: ATP + D-galactose = ADP + alpha-D-galactose 1- phosphate

Reactions:
Alpha-D-Galactose + Adenosine triphosphate => Adenosine diphosphate + Hydrogen ion + Galactose 1-phosphate + ADP

Metabolites:
Adenosine triphosphate; ADP; Alpha-D-Galactose; D-Galactose; Galactose 1-phosphate; Hydrogen ion

Gene Ontology:
Component: cell part; cytoplasm; intracellular part
Function: adenyl nucleotide binding; adenyl ribonucleotide binding; ATP binding; binding; catalytic activity; galactokinase activity; kinase activity; nucleoside binding; phosphotransferase activity, alcohol group as acceptor; purine nucleoside binding; transferase activity; transferase activity, transferring phosphorus-containing groups
Process: alcohol metabolic process; carbohydrate phosphorylation; cellular metabolic process; galactose metabolic process; hexose metabolic process; metabolic process; monosaccharide metabolic process; phosphate metabolic process; phosphorus metabolic process; phosphorylation; small molecule metabolic process

References:
PMID 9278503, PMID 7966338, PMID 3158881, PMID 16738553, PMID 8905232, PMID 200486